Data on one enzyme class from the literature (BRENDA) (part 1 of 16)
Reaction: endonucleolytic cleavage of RNA, removing 5'-extranucleotides from tRNA precursor

Enzyme: EC 3.1.26.5: ribonuclease P.
Class: Hydrolases > Acting on ester bonds > Endoribonucleases producing 5'-phosphomonoesters
Synonyms: nuclease, ribo-, P, RNase P, ribonuclease P, hPOP1, hPOP4, hPOP7, Protein C5, RNA processing protein POP1, RNA processing protein POP5, RNA processing protein POP6, RNA processing protein POP7, RNA processing protein POP8, RNase P protein, RNaseP protein, RNaseP protein p20, RNaseP protein p30, RNaseP protein p38, RNaseP protein p40, RPP, RNase MRP, transfer RNA 5' maturation enzyme, RNase P RNA, tRNA processing enzyme, ribonuclease P ribozyme, nuclear ribonclease P ribonucleoprotein, ribosomal RNA processing ribonucleoprotein, tRNA-processing endonuclease, RNase P ribozyme, transfer RNA processing enzyme, tRNA-processing enzyme, RPR1, Pfu Pop5, Rpm2p, Ribunuclease P, RNase P holoenzyme, RNases P, RNP, M1GS, M1GS RNA, Pop5, Rpp21, Rpp29, Rpp30, Rpp38, RNase P/MRP, Rpp20, Rpp25, ribonuclease MRP, RNase P/MRP protein, Pop6, Pop7, RPP14, RPP40, POP1, MRPP1, MRPP2, MRPP3, M1 RNA, mitochondrial RNase P protein 1, C5 protein, PhoPRNA, proteinaceous RNase P, PRORP1, aRpp29 protein, aRpp29, RPR, AtPop1p, Pop1p, PRORP, PRORP2, protein-only RNase P enzyme, protein-only ribonuclease P, PRORP3, protein-only RNase P, AtPRORP1, CrPRORP, Aq_880, AtPRORP2, AtPRORP3
MetaCyc pathways: tRNA processing
Protein:
- Escherichia coli, Haloferax volcanii, Homo sapiens, Bacillus subtilis, Salmonella enterica subsp. enterica serovar Typhimurium, Saccharomyces cerevisiae, Schizosaccharomyces pombe, Xenopus laevis, Brevibacillus brevis, Geobacillus stearothermophilus, Priestia megaterium, Pseudomonas fluorescens, Deinococcus radiodurans, Thermotoga maritima, Thermotoga neapolitana, Thermus aquaticus, Escherichia coli MRE 600, Gallus gallus, Sulfolobus acidocaldarius, Rattus norvegicus, Clostridium sporogenes, Cyanophora paradoxa, Aspergillus nidulans, Dictyostelium discoideum, Methanocaldococcus jannaschii, Methanothermobacter thermautotrophicus, Prochlorothrix hollandica, Nicotiana tabacum, Spinacia oleracea, Staphylococcus aureus, Leishmania sp., Mus musculus, Trypanosoma sp., Synechocystis sp., Aedes aegypti, Anopheles gambiae, Antonospora locustae, Apis mellifera, Aspergillus fumigatus, Babesia bovis, Branchiostoma floridae, Brugia malayi, Caenorhabditis briggsae, Caenorhabditis remanei, Candida albicans, Candida dubliniensis, Candida tropicalis, Canis lupus familiaris, Coccidioides immitis, Coprinopsis cinerea, Cryptosporidium hominis, Cryptosporidium parvum, Danio rerio, Debaryomyces hansenii, Drosophila ananassae, Drosophila erecta, Drosophila melanogaster, Drosophila mojavensis, Drosophila pseudoobscura, Drosophila simulans, Drosophila virilis, Drosophila willistoni, Drosophila yakuba, Eimeria tenella, Encephalitozoon cuniculi, Entamoeba histolytica, Eremothecium gossypii, Fusarium graminearum, Giardia intestinalis, Histoplasma capsulatum, Laccaria bicolor, Lachancea waltii, Macaca mulatta, Meyerozyma guilliermondii, Neurospora crassa, Ogataea angusta, Phanerodontia chrysosporium, Plasmodium berghei, Plasmodium falciparum, Plasmodium gallinaceum, Plasmodium knowlesi, Plasmodium reichenowi, Plasmodium vivax, Plasmodium yoelii, Podospora anserina, Saccharomyces kudriavzevii, Saccharomyces mikatae, Saccharomyces paradoxus, Strongylocentrotus purpuratus, Takifugu rubripes, Tetrahymena thermophila, Theileria annulata, Toxoplasma gondii, Tribolium castaneum, Trichoderma reesei, Trichomonas vaginalis, Uncinocarpus reesii, Yarrowia lipolytica, [Candida] glabrata, Aquifex aeolicus, Saccharolobus solfataricus, Pseudomonas aeruginosa, Thermus thermophilus, Pyrococcus furiosus, Chlamydia sp., no activity in Nanoarchaeum equitans, Mycoplasma arthritidis, Mycoplasma buccale, Mycoplasma coccoides, Mycoplasma fastidiosum, Mycoplasma flocculare, Mycoplasma gallisepticum, Mycoplasma haemocanis, Mycoplasma haemofelis, Mycoplasma hyorhinis, Mycoplasma iowae, Mycoplasma neurolyticum, Mycoplasma orale, Mycoplasma ovis, Mycoplasma pirum, Mycoplasma salivarium, Mycoplasma suis, Mycoplasma wenyonii, Mycoplasmopsis anatis, Mycoplasmopsis bovis, Mycoplasmopsis felis, Mycoplasmopsis fermentans, Mycoplasmopsis gallinarum, Mycoplasmopsis lipophila, Mycoplasmopsis primatum, Mycoplasmopsis pullorum, [Clostridium] innocuum, Streptococcus anginosus, Streptococcus constellatus, Streptococcus cristatus, Streptococcus gallolyticus, Streptococcus gordonii, Streptococcus infantis, Streptococcus intermedius, Streptococcus mitis, Streptococcus mutans, Streptococcus oralis, Streptococcus parasanguinis, Streptococcus pneumoniae, Streptococcus salivarius, Streptococcus sanguinis, Methanothermobacter thermautotrophicus Marburg / DSM 2133, Saccharomyces cerevisiae YSW1, Saccharomyces cerevisiae SCWY10, Pyrococcus horikoshii, Pyrococcus horikoshii OT3, Mycoplasma genitalium, Ignicoccus hospitalis, Escherichia coli MG1693, synthetic construct, Chlamydia trachomatis, Chlorobium limicola, Cupriavidus necator, Mycoplasma hyopneumoniae, no activity in Aquifex aeolicus, Porphyra purpurea, Pyrobaculum aerophilum, Reclinomonas americana, Synechococcus elongatus PCC 6301, Thermomicrobium roseum, Dictyostelium discoideum AX2, Pyrococcus horikoshii OT-3, Methanococcus maripaludis, Arabidopsis thaliana, Pyrobaculum sp., Salmonella sp., Agrobacterium tumefaciens, Solanum tuberosum, Triticum aestivum, Ostreococcus tauri, Trypanosoma brucei, Thermotoga maritima DSM 3109, Chlamydomonas reinhardtii, Chlamydomonas reinhardtii cw15 arg7-8 mt+ [Altman 1989a, Cech 1986, Pace 1990, Altman 1989b, Vioque 1988, James 1988, Guerrier-Takada 1988, Reich 1986, Gold 1986, Guerrier-Takada 1986, Gardiner 1985, Guerrier-Takada 1983, Kole 1981, Bothwell 1976, Gardiner 1980, Stark 1978, Brown 1993, Schmidt 1976, Robertson 1972, Carter 1990, Koski 1976, Leontis 1988, Hollingsworth 1986, Lee 1989, Kilani 1999]
- further papers [Kirsebom 1999, Kline 1981, Drainas 1989, Doersen 1985, Bowman 1980, Lawrence 1987, Puttaraju 1995, Tranguch 1994, LaGrandeur 1993, Baer 1990, Jayanthi 1992, Roselli 1990, Kilani 2000, Niranjanakumari 1998, Cordier 1999, Lee 1996, Han 1998, Stathopoulos 1995, Andrews 1999, Pascual 1996, Jarrous 1998, Rossmanith 1998, Baer 1988, Fingerhut 1998, Xiao 2002]
- further papers [Ando 2002, Ando 2003, Kurz 2000, Harris 2003, Christian 2002a, Gopalan 2002, Xiao 2001, Christian 2002b, Mann 2003, Hansen 2001, Paul 2001a, Thomas 2000a, Thomas 2000b, Jarrous 2002, Guerrier-Takada 2002, Zahler 2003, Rueda 2005, Tanaka 2004, Tanaka 2005, Buck 2005, Sabariegos 2004, Zou 2004, Torres-Larios 2005, Schmitz 2004, Piccinelli 2005]
- further papers [Sharin 2005, Altman 2005, Kazantsev 2005, Kachouri 2005, Lindell 2005, Xiao 2005, Toumpeki 2008, Marszalkowski 2008, Goessringer 2006, Darr 1990, Gruegelsiepe 2006, Braennvall 2007, Altman 2007, Stribinskis 2007, Wegscheid 2007, Mohanty 2008, Kawamoto 2008, Tanaka 2007, Tsai 2006, Lundblad 2008, Xiao 2006, Perederina 2007, Chakrabarti 2007, Niranjanakumari 2007, Yang 2007]
- further papers [Berchanski 2008, Bassett 2008, Walker 2008, Holzmann 2008, Magoulas 2009, Vourekas 2009, Kirsebom 2009, Suwa 2009, Peters 2008, Westling 2008, Cuzic 2008, Trang 2008, Randau 2008, Linden 2008, Li 2009, Fujimoto 2008, Reiner 2008, Bai 2008, Coughlin 2008, Esakova 2008, Ko 2008, Hsieh 2009a, Kazantsev 2009, Perederina 2010, Li 2010]

References:
[Altman 1989a] Altman, S. Ribonuclease P: an enzyme with a catalytic RNA subunit (1989), Adv. Enzymol. Relat. Areas Mol. Biol., 62, 1-36.
[Cech 1986] Cech, T.R.; Bass, B.L. Biological catalysis by RNA (1986), Annu. Rev. Biochem., 55, 599-629.
[Pace 1990] Pace, N.R.; Smith, D. Ribonuclease P: function and variation (1990), J. Biol. Chem., 265, 3587-3590.
[Altman 1989b] Altman, S.; Baer, M.F.; Bartkiewicz, M.; Gold, H.; Guerrier-Takada, C.; Kirsebom, L.A.; Lumelsky, N.; Peck, K. Catalysis by the RNA subunit of RNase P - a minireview (1989), Gene, 82, 63-64.
[Vioque 1988] Vioque, A.; Arnez, J.; Altman, S. Protein-RNA interactions in the RNase P holoenzyme from Escherichia coli (1988), J. Mol. Biol., 202, 835-848.
[James 1988] James, B.D.; Olsen, G.J.; Liu, J.; Pace, N.R. The secondary structure of ribonuclease P RNA, the catalytic element of a ribonucleoprotein enzyme (1988), Cell, 52, 19-26.
[Guerrier-Takada 1988] Guerrier-Takada, C.; van Belkum, A.; Pleij, C.W.A.; Altman, S. Novel reactions of RNAase P with a tRNA-like structure in turnip yellow mosaic virus RNA (1988), Cell, 53, 267-272.
[Reich 1986] Reich, C.; Gardiner, K.J.; Olsen, G.J.; Pace, B.; Marsh, T.L.; Pace, N.P. The RNA component of the Bacillus subtilis RNase P. Sequence, activity, and partial secondary structure (1986), J. Biol. Chem., 261, 7888-7893.
[Gold 1986] Gold, H.A.; Altman, S. Reconstitution of RNAase P activity using inactive subunits from E. coli and HeLa cells (1986), Cell, 44, 243-249.
[Guerrier-Takada 1986] Guerrier-Takada, C.; Haydock, K.; Allen, L.; Altman, S. Metal ion requirements and other aspects of the reaction catalyzed by M1 RNA, the RNA subunit of ribonuclease P from Escherichia coli (1986), Biochemistry, 25, 1509-1515.
[Gardiner 1985] Gardiner, K.J.; Marsh, T.L.; Pace, N.R. Ion dependence of the Bacillus subtilis RNase P reaction (1985), J. Biol. Chem., 260, 5415-5419.
[Guerrier-Takada 1983] Guerrier-Takada, C.; Gardiner, K.; Marsh, T.; Pace, N.; Altman, S. The RNA moiety of ribonuclease P is the catalytic subunit of the enzyme (1983), Cell, 35, 849-857.
[Kole 1981] Kole, R.; Altman, S. Properties of purified ribonuclease P from Escherichia coli (1981), Biochemistry, 20, 1902-1906.
[Bothwell 1976] Bothwell, A.L.M.; Stark, B.C.; Altman, S. Ribonuclease P substrate specificity: cleavage of a bacteriophage phi80-induced RNA (1976), Proc. Natl. Acad. Sci. USA, 73, 1912-1916.
[Gardiner 1980] Gardiner, K.; Pace, N.R. RNase P of Bacillus subtilis has a RNA component (1980), J. Biol. Chem., 255, 7507-7509.
[Stark 1978] Stark, B.C.; Kole, R.; Bowman, E.J.; Altman, S. Ribonuclease P: an enzyme with an essential RNA component (1978), Proc. Natl. Acad. Sci. USA, 75, 3717-3721.
[Brown 1993] Brown, J.W.; Haas, E.S.; Pace, N.R. Characterization of ribonuclease P RNAs from thermophilic bacteria (1993), Nucleic Acids Res., 21, 671-679.
[Schmidt 1976] Schmidt, F.J.; Seidman, J.G.; Bock, R.M. Transfer ribonucleic acid biosynthesis. Substrate specificity of ribonuclease P (1976), J. Biol. Chem., 251, 2440-2445.
[Robertson 1972] Robertson, H.D.; Altman, S.; Smith, J.D. Purification and properties of a specific Escherichia coli ribonuclease which cleaves a tyrosine transfer ribonucleic acid precursor (1972), J. Biol. Chem., 247, 5243-5251.
[Carter 1990] Carter, B.J.; Vold, B.S.; Hecht, S.M. Control of the position of RNase P-mediated transfer RNA precursor processing (1990), J. Biol. Chem., 265, 7100-7103.
[Koski 1976] Koski, R.A.; Bothwell, A.L.M.; Altman, S. Identification of a ribonuclease P-like activity from human KB cells (1976), Cell, 9, 101-116.
[Leontis 1988] Leontis, N.; DaLio, A.; Strobel, M.; Engelke, D. Effects of tRNA-intron structure on cleavage of precursor tRNAs by RNase P from Saccharomyces cerevisiae (1988), Nucleic Acids Res., 16, 2537-2552.
[Hollingsworth 1986] Hollingsworth, M.J.; Martin, N.C. RNase P activity in the mitochondria of Saccharomyces cerevisiae depends on both mitochondrion and nucleus-encoded components (1986), Mol. Cell. Biol., 6, 1058-1064.
[Lee 1989] Lee, J.Y.; Engelke, D.R. Partial characterization of an RNA component that copurifies with Saccharomyces cerevisiae RNase P (1989), Mol. Cell. Biol., 9, 2536-2543.
[Kilani 1999] Kilani, A.F.; Jo, S.; Kim, J.; Nepomuceno, E.; Trang, P.; Liu, F. Characterization of a RNase P ribozyme variant that efficiently cleaves the mRNA sequences of human herpes simplex virus 1 (1999), Nucleic Acids Symp. Ser., 41, 21-23.
[Kirsebom 1999] Kirsebom, L. Inhibition and other aspects of RNase P cleavage (1999), Nucleic Acids Symp. Ser., 41, 17-20.
[Kline 1981] Kline, L.; Nishikawa, S.; Soel, D. Partial purification of RNase P from Schizosaccharomyces pombe (1981), J. Biol. Chem., 256, 5058-5063.
[Drainas 1989] Drainas, D.; Zimmerly, S.; Willis, I.; Soell, D. Substrate structural requirements of Schizosaccharomyces pombe RNase P (1989), FEBS Lett., 251, 84-88.
[Doersen 1985] Doersen, C.J.; Guerrier-Takada, C.; Altman, S.; Attardi, G. Characterization of an RNase P activity from HeLa cell mitochondria. Comparison with the cytosol RNase P activity (1985), J. Biol. Chem., 260, 5942-5949.
[Bowman 1980] Bowman, E.J.; Altman, S. Identification of ribonuclease P activity from chick embryos (1980), Biochim. Biophys. Acta, 613, 439-447.
[Lawrence 1987] Lawrence, N.; Wesolowski, D.; Gold, H.; Bartkiewicz, M.; Guerrier-Takada, C.; McClain, W.H.; Altman, S. Characteristics of ribonuclease P from various organisms (1987), Cold Spring Harbor Symp. Quant. Biol., 52, 233-238.
[Puttaraju 1995] Puttaraju, M.; Beebe, J.A.; Niranjanakumari, S.; Been, M.D.; Fierke, C.A. Generation and characterization of circular Bacillus subtilis RNase P RNA; activation by RNase P protein (1995), Nucleic Acids Symp. Ser., 33, 92-94.
[Tranguch 1994] Tranguch, A.J.; Kindelberger, D.W.; Rohlman, C.E.; Lee, J.Y.; Engelke, D.R. Structure-sensitive RNA footprinting of yeast nuclear ribonuclease P (1994), Biochemistry, 33, 1778-1787.
[LaGrandeur 1993] LaGrandeur, T.E.; Darr, S.C.; Haas, E.S.; Pace, N.R. Characterization of the RNase P RNA of Sulfolobus acidocaldarius (1993), J. Bacteriol., 175, 5043-5048.
[Baer 1990] Baer, M.F.; Arnez, J.G.; Guerrier-Takada, C.; Vioque, A.; Altman, S. Preparation and characterization of RNase P from Escherichia coli (1990), Methods Enzymol., 181, 569-582.
[Jayanthi 1992] Jayanthi, G.P.; van Tuyle, G.C. Characterization of ribonuclease P isolated from rat liver cytosol (1992), Arch. Biochem. Biophys., 296, 264-270.
[Roselli 1990] Roselli, D.M.; Marsh, T.L. Purification and characterization of RNase P from Clostridium sporogenes (1990), Mol. Microbiol., 4, 1393-1400.
[Kilani 2000] Kilani, A.F.; Trang, P.; Jo, S.; Hsu, A.; Kim, J.; Nepomuceno, E.; Liou, K.; Liu, F. RNase P ribozymes selected in vitro to cleave a viral mRNA effectively inhibit its expression in cell culture (2000), J. Biol. Chem., 275, 10611-10622.
[Niranjanakumari 1998] Niranjanakumari, S.; Kurz, J.C.; Fierke, C.A. Expression, purification and characterization of the recombinant ribonuclease P protein component from Bacillus subtilis (1998), Nucleic Acids Res., 26, 3090-3096.
[Cordier 1999] Cordier, A.; Schoen, A. Cyanelle RNase P: RNA structure analysis and holoenzyme properties of an organellar ribonucleoprotein enzyme (1999), J. Mol. Biol., 289, 9-20.
[Lee 1996] Lee, Y.C.; Lee, B.J.; Hwang, D.S.; Kang, H.S. Purification and characterization of mitochondrial ribonuclease P from Aspergillus nidulans (1996), Eur. J. Biochem., 235, 289-296.
[Han 1998] Han, S.J.; Lee, B.J.; Kang, H.S. Purification and characterization of the nuclear ribonuclease P of Aspergillus nidulans (1998), Eur. J. Biochem., 251, 244-251.
[Stathopoulos 1995] Stathopoulos, C.; Kalpaxis, D.L.; Drainas, D. Partial purification and characterization of RNase P from Dictyostelium discoideum (1995), Eur. J. Biochem., 228, 976-980.
[Andrews 1999] Andrews, A.J.; Brown, J.W. The partial purification of Methanococcus jannaschii RNase P holoenzyme (1999), Nucleic Acids Symp. Ser., 41, 60-62.
[Pascual 1996] Pascual, A.; Vioque, A. Cloning, purification and characterization of the protein subunit of ribonuclease P from the cyanobacterium Synechocystis sp. PCC 6803 (1996), Eur. J. Biochem., 241, 17-24.
[Jarrous 1998] Jarrous, N.; Eder, P.S.; Guerrier-Takada, C.; Hoog, C.; Altman,S. Autoantigenic properties of some protein subunits of catalytically active complexes of human ribonuclease P (1998), RNA, 4, 407-417.
[Rossmanith 1998] Rossmanith, W.; Karwan, R.M. Characterization of human mitochondrial RNase P: novel aspects in tRNA processing (1998), Biochem. Biophys. Res. Commun., 247, 234-241.
[Baer 1988] Baer, M.F.; Reilly, R.M.; McCorkle, G.M.; Hai, T.Y.; Altman, S.; RajBhandary, U.L. The recognition by RNaseP of precursor tRNAs (1988), J. Biol. Chem., 263, 2344-2351.
[Fingerhut 1998] Fingerhut, C.; Schoen, A. Sequence and functional characterization of RNase P RNA from the chl alb containing cyanobacterium Prochlorothrix hollandica (1998), FEBS Lett., 428, 161-164.
[Xiao 2002] Xiao, S.; Scott, F.; Fierke, C.A.; Engelke, D.R. Eukaryotic ribonuclease P: a plurality of ribonucleoprotein enzymes (2002), Annu. Rev. Biochem., 71, 165-189.
[Ando 2002] Ando, T.; Tanaka, T.; Hori, Y.; Kikuchi, Y. Kinetics of hyperprocessing reaction of human tyrosine tRNA by ribonuclease P ribozyme from Escherichia coli (2002), Biosci. Biotechnol. Biochem., 66, 1967-1971.
[Ando 2003] Ando, T.; Tanaka, T.; Kikuchi, Y. Comparative analyses of hairpin substrate recognition by Escherichia coli and Bacillus subtilis ribonuclease P ribozymes (2003), Biosci. Biotechnol. Biochem., 67, 1825-1827.
[Kurz 2000] Kurz, J.C.; Fierke, C.A. Ribonuclease P: a ribonucleoprotein enzyme (2000), Curr. Opin. Chem. Biol., 4, 553-558.
[Harris 2003] Harris, M.E.; Christian, E.L. Recent insights into the structure and function of the ribonucleoprotein enzyme ribonuclease P (2003), Curr. Opin. Struct. Biol., 13, 325-333.
[Christian 2002a] Christian, E.L.; Kaye, N.M.; Harris, M.E. Evidence for a polynuclear metal ion binding site in the catalytic domain of ribonuclease P RNA (2002), EMBO J., 21, 2253-2262.
[Gopalan 2002] Gopalan, V.; Vioque, A.; Altman, S. RNase P: variations and uses (2002), J. Biol. Chem., 277, 6759-6762.
[Xiao 2001] Xiao, S.; Houser-Scott, F.; Engelke, D.R. Eukaryotic ribonuclease P: increased complexity to cope with the nuclear pre-tRNA pathway (2001), J. Cell. Physiol., 187, 11-20.
[Christian 2002b] Christian, E.L.; Zahler, N.H.; Kaye, N.M.; Harris, M.E. Analysis of substrate recognition by the ribonucleoprotein endonuclease RNase P (2002), Methods, 28, 307-322.
[Mann 2003] Mann, H.; Ben-asouli, Y.; Schein, A.; Moussa, S.; Jarrous, N. Eukaryotic RNase P: role of RNA and protein subunits of a primordial catalytic ribonucleoprotein in RNA-based catalysis (2003), Mol. Cell, 12, 925-935.
[Hansen 2001] Hansen, A.; Pfeiffer, T.; Zuleeg, T.; Limmer, S.; Ciesiolka, J.; Feltens, R.; Hartmann, R.K. Exploring the minimal substrate requirements for trans-cleavage by RNase P holoenzymes from Escherichia coli and Bacillus subtilis (2001), Mol. Microbiol., 41, 131-143.
[Paul 2001a] Paul, R.; Lazarev, D.; Altman, S. Characterization of RNase P from Thermotoga maritima (2001), Nucleic Acids Res., 29, 880-885.
[Thomas 2000a] Thomas, B.C.; Li, X.; Gegenheimer, P. Chloroplast ribonuclease P does not utilize the ribozyme-type pre-tRNA cleavage mechanism (2000), RNA, 6, 545-553.
[Thomas 2000b] Thomas, B.C.; Chamberlain, J.; Engelke, D.R.; Gegenheimer, P. Evidence for an RNA-based catalytic mechanism in eukaryotic nuclear ribonuclease P (2000), RNA, 6, 554-562.
[Jarrous 2002] Jarrous, N. Human ribonuclease P: subunits, function, and intranuclear localization (2002), RNA, 8, 1-7.
[Guerrier-Takada 2002] Guerrier-Takada, C.; Eder, P.S.; Gopalan, V.; Altman, S. Purification and characterization of Rpp25, an RNA-binding protein subunit of human ribonuclease P (2002), RNA, 8, 290-295.
[Zahler 2003] Zahler, N.H.; Christian, E.L.; Harris, M.E. Recognition of the 5' leader of pre-tRNA substrates by the active site of ribonuclease P (2003), RNA, 9, 734-745.
[Rueda 2005] Rueda, D.; Hsieh, J.; Day-Storms, J.J.; Fierke, C.A.; Walter, N.G. The 5' leader of precursor tRNAAsp bound to the Bacillus subtilis RNase P holoenzyme has an extended conformation (2005), Biochemistry, 44, 16130-16139.
[Tanaka 2004] Tanaka, T.; Ando, T.; Haga, S.; Kikuchi, Y. Examining the bases of the J3/4 domain of Escherichia coli ribonuclease P (2004), Biosci. Biotechnol. Biochem., 68, 1388-1392.
[Tanaka 2005] Tanaka, T.; Nagai, Y.; Kikuchi, Y. Substrate shape preference of Escherichia coli ribonuclease P ribozyme and holo enzyme using bottom-half part-shifting variants of pre-tRNA (2005), Biosci. Biotechnol. Biochem., 69, 1992-1994.
[Buck 2005] Buck, A.H.; Dalby, A.B.; Poole, A.W.; Kazantsev, A.V.; Pace, N.R. Protein activation of a ribozyme: the role of bacterial RNase P protein (2005), EMBO J., 24, 3360-3368.
[Sabariegos 2004] Sabariegos, R.; Nadal, A.; Beguiristain, N.; Piron, M.; Gomez, J. Catalytic RNase P RNA from Synechocystis sp. cleaves the hepatitis C virus RNA near the AUG start codon (2004), FEBS Lett., 577, 517-522.
[Zou 2004] Zou, H.; Lee, J.; Kilani, A.F.; Kim, K.; Trang, P.; Kim, J.; Liu, F. Engineered RNase P ribozymes increase their cleavage activities and efficacies in inhibiting viral gene expression in cells by enhancing the rate of cleavage and binding of the target mRNA (2004), J. Biol. Chem., 279, 32063-32070.
[Torres-Larios 2005] Torres-Larios, A.; Swinger, K.K.; Krasilnikov, A.S.; Pan, T.; Mondragon, A. Crystal structure of the RNA component of bacterial ribonuclease P (2005), Nature, 437, 584-587.
[Schmitz 2004] Schmitz, M. Change of RNase P RNA function by single base mutation correlates with perturbation of metal ion binding in P4 as determined by NMR spectroscopy (2004), Nucleic Acids Res., 32, 6358-6366.
[Piccinelli 2005] Piccinelli, P.; Rosenblad, M.A.; Samuelsson, T. Identification and analysis of ribonuclease P and MRP RNA in a broad range of eukaryotes (2005), Nucleic Acids Res., 33, 4485-4495.
[Sharin 2005] Sharin, E.; Schein, A.; Mann, H.; Ben-Asouli, Y.; Jarrous, N. RNase P: role of distinct protein cofactors in tRNA substrate recognition and RNA-based catalysis (2005), Nucleic Acids Res., 33, 5120-5132.
[Altman 2005] Altman, S.; Wesolowski, D.; Guerrier-Takada, C.; Li, Y. RNase P cleaves transient structures in some riboswitches (2005), Proc. Natl. Acad. Sci. USA, 102, 11284-11289.
[Kazantsev 2005] Kazantsev, A.V.; Krivenko, A.A.; Harrington, D.J.; Holbrook, S.R.; Adams, P.D.; Pace, N.R. Crystal structure of a bacterial ribonuclease P RNA (2005), Proc. Natl. Acad. Sci. USA, 102, 13392-13397.
[Kachouri 2005] Kachouri, R.; Stribinskis, V.; Zhu, Y.; Ramos, K.S.; Westhof, E.; Li, Y. A surprisingly large RNase P RNA in Candida glabrata (2005), RNA, 11, 1064-1072.
[Lindell 2005] Lindell, M.; Brannvall, M.; Wagner, E.G.; Kirsebom, L.A. Lead(II) cleavage analysis of RNase P RNA in vivo (2005), RNA, 11, 1348-1354.
[Xiao 2005] Xiao, S.; Day-Storms, J.J.; Srisawat, C.; Fierke, C.A.; Engelke, D.R. Characterization of conserved sequence elements in eukaryotic RNase P RNA reveals roles in holoenzyme assembly and tRNA processing (2005), RNA, 11, 885-896.
[Toumpeki 2008] Toumpeki, C.; Vourekas, A.; Kalavrizioti, D.; Stamatopoulou, V.; Drainas, D. Activation of Bacterial Ribonuclease P by Macrolides (2008), Biochemistry, 47, 4112 - 4118.
[Marszalkowski 2008] Marszalkowski, M.; Willkomm, D.K.; Hartmann, R.K. 5-End maturation of tRNA in Aquifex aeolicus (2008), Biol. Chem., 389, 395 - 403.
[Goessringer 2006] Goessringer, M.; Kretschmer-Kazemi Far, R.; Hartmann, R.K. Analysis of RNase P protein (rnpA) expression in Bacillus subtilis utilizing strains with suppressible rnpA expression (2006), J. Bacteriol., 188, 6816-6823.
[Darr 1990] Darr, S.C.; Pace, B.; Pace, N.R. Characterization of ribonuclease P from the archaebacterium Sulfolobus solfataricus. (1990), J. Biol. Chem., 265, 12927-12932.
[Gruegelsiepe 2006] Gruegelsiepe, H.; Brandt, O.; Hartmann, R.K. Antisense inhibition of RNase P: mechanistic aspects and application to live bacteria (2006), J. Biol. Chem., 281, 30613-30620.
[Braennvall 2007] Braennvall, M.; Kikovska, E.; Wu, S.; Kirsebom, L.A. Evidence for induced fit in bacterial RNase P RNA-mediated cleavage (2007), J. Mol. Biol., 372, 1149-1164.
[Altman 2007] Altman, S. A view of RNase P (2007), Mol. Biosyst., 3, 604-607.
[Stribinskis 2007] Stribinskis, V.; Ramos, K.S. Rpm2p, a protein subunit of mitochondrial RNase P, physically and genetically interacts with cytoplasmic processing bodies (2007), Nucleic Acids Res., 35, 1301-1311.
[Wegscheid 2007] Wegscheid, B.; Hartmann, R.K. In vivo and in vitro investigation of bacterial type B RNase P interaction with tRNA 3-CCA (2007), Nucleic Acids Res., 35, 2060-2073.
[Mohanty 2008] Mohanty, B.K.; Kushner, S.R. Rho-independent transcription terminators inhibit RNase P processing of the secG leuU and metT tRNA polycistronic transcripts in Escherichia coli (2008), Nucleic Acids Res., 36, 364-375.
[Kawamoto 2008] Kawamoto, S.A.; Sudhahar, C.G.; Hatfield, C.L.; Sun, J.; Behrman, E.J.; Gopalan, V. Studies on the mechanism of inhibition of bacterial ribonuclease P by aminoglycoside derivatives (2008), Nucleic Acids Res., 36, 697-704.
[Tanaka 2007] Tanaka, T.; Kikuchi, Y. Mutational analysis on the S-domain of bacterial ribonuclease P ribozyme (2007), Nucleic Acids Symp. Ser., 51, 371-372.
[Tsai 2006] Tsai, H.Y.; Pulukkunat, D.K.; Woznick, W.K.; Gopalan, V. Functional reconstitution and characterization of Pyrococcus furiosus RNase P (2006), Proc. Natl. Acad. Sci. USA, 103, 16147-16152.
[Lundblad 2008] Lundblad, E.W.; Xiao, G.; Ko, J.H.; Altman, S. Rapid selection of accessible and cleavable sites in RNA by Escherichia coli RNase P and random external guide sequences (2008), Proc. Natl. Acad. Sci. USA, 105, 2354-2357.
[Xiao 2006] Xiao, S.; Hsieh, J.; Nugent, R.L.; Coughlin, D.J.; Fierke, C.A.; Engelke, D.R. Functional characterization of the conserved amino acids in Pop1p, the largest common protein subunit of yeast RNases P and MRP (2006), RNA, 12, 1023-1037.
[Perederina 2007] Perederina, A.; Esakova, O.; Koc, H.; Schmitt, M.E.; Krasilnikov, A.S. Specific binding of a Pop6/Pop7 heterodimer to the P3 stem of the yeast RNase MRP and RNase P RNAs (2007), RNA, 13, 1648-1655.
[Chakrabarti 2007] Chakrabarti, K.; Pearson, M.; Grate, L.; Sterne-Weiler, T.; Deans, J.; Donohue, J.P.; Ares, M. Structural RNAs of known and unknown function identified in malaria parasites by comparative genomics and RNA analysis (2007), RNA, 13, 1923-1939.
[Niranjanakumari 2007] Niranjanakumari, S.; Day-Storms, J.J.; Ahmed, M.; Hsieh, J.; Zahler, N.H.; Venters, R.A.; Fierke, C.A. Probing the architecture of the B. subtilis RNase P holoenzyme active site by cross-linking and affinity cleavage (2007), RNA, 13, 521-535.
[Yang 2007] Yang, L.; Altman, S. A noncoding RNA in Saccharomyces cerevisiae is an RNase P substrate (2007), RNA, 13, 682-690.
[Berchanski 2008] Berchanski, A.; Lapidot, A. Bacterial RNase P RNA is a drug target for aminoglycoside-arginine conjugates (2008), Bioconjug. Chem., 19, 1896-1906.
[Bassett 2008] Bassett, T.; Harpur, B.; Poon, H.Y.; Kuo, K.H.; Lee, C.H. Effective stimulation of growth in MCF-7 human breast cancer cells by inhibition of syntaxin18 by external guide sequence and ribonuclease P (2008), Cancer Lett., 272, 167-175.
[Walker 2008] Walker, S.C.; Engelke, D.R. A protein-only RNase P in human mitochondria (2008), Cell, 135, 412-414.
[Holzmann 2008] Holzmann, J.; Frank, P.; Loeffler, E.; Bennett, K.L.; Gerner, C.; Rossmanith, W. RNase P without RNA: identification and functional reconstitution of the human mitochondrial tRNA processing enzyme (2008), Cell, 135, 462-474.
[Magoulas 2009] Magoulas, G.; Papaioannou, D.; Papadimou, E.; Drainas, D. Preparation of spermine conjugates with acidic retinoids with potent ribonuclease P inhibitory activity (2009), Eur. J. Med. Chem., 44, 2689-2695.
[Vourekas 2009] Vourekas, A.; Vryzaki, E.; Toumpeki, C.; Stamatopoulou, V.; Monastirli, A.; Tsambaos, D.; Drainas, D. Partial purification and characterization of RNase P from human peripheral lymphocytes (2009), Exp. Dermatol., 18, 130-133.
[Kirsebom 2009] Kirsebom, L.A.; Trobro, S. RNase P RNA-mediated cleavage (2009), IUBMB Life, 61, 189-200.
[Suwa 2009] Suwa, S.; Nagai, Y.; Fujimoto, A.; Kikuchi, Y.; Tanaka, T. Analysis on substrate specificity of Escherichia coli ribonuclease P using shape variants of pre-tRNA: proposal of subsites model for substrate shape recognition (2009), J. Biochem., 145, 151-160.
[Peters 2008] Peters, I.R.; Helps, C.R.; McAuliffe, L.; Neimark, H.; Lappin, M.R.; Gruffydd-Jones, T.J.; Day, M.J.; Hoelzle, L.E.; Willi, B.; Meli, M.; Hofmann-Lehmann, R.; Tasker, S. RNase P RNA gene (rnpB) phylogeny of Hemoplasmas and other Mycoplasma species (2008), J. Clin. Microbiol., 46, 1873-1877.
[Westling 2008] Westling, K.; Julander, I.; Ljungman, P.; Vondracek, M.; Wretlind, B.; Jalal, S. Identification of species of viridans group streptococci in clinical blood culture isolates by sequence analysis of the RNase P RNA gene, rnpB (2008), J. Infect., 56, 204-210.
[Cuzic 2008] Cuzic, S.; Heidemann, K.A.; Woehnert, J.; Hartmann, R.K. Escherichia coli RNase P RNA: substrate ribose modifications at G+1, but not nucleotide -1/+73 base pairing, affect the transition state for cleavage chemistry (2008), J. Mol. Biol., 379, 1-8.
[Trang 2008] Trang, P.; Liu, F. Mapping the regions of RNase P catalytic RNA that are potentially in close contact with its protein cofactor (2008), Methods Mol. Biol., 488, 267-277.
[Randau 2008] Randau, L.; Schroeder, I.; Soell, D. Life without RNase P (2008), Nature, 453, 120-123.
[Linden 2008] Linden, M.H.; Hartmann, R.K.; Klostermeier, D. The putative RNase P motif in the DEAD box helicase Hera is dispensable for efficient interaction with RNA and helicase activity (2008), Nucleic Acids Res., 36, 5800-5811.
[Li 2009] Li, D.; Willkomm, D.K.; Hartmann, R.K. Minor changes largely restore catalytic activity of archaeal RNase P RNA from Methanothermobacter thermoautotrophicus (2009), Nucleic Acids Res., 37, 231-242.
[Fujimoto 2008] Fujimoto, A.; Suwa, S.; Nagai, Y.; Kikuchi, Y.; Tanaka, T. Subsites for substrate recognition by bacterial ribonuclease P (2008), Nucleic Acids Symp. Ser., 52, 207-208.
[Reiner 2008] Reiner, R.; Krasnov-Yoeli, N.; Dehtiar, Y.; Jarrous, N. Function and assembly of a chromatin-associated RNase P that is required for efficient transcription by RNA polymerase I (2008), PLoS ONE, 3, e4072.
[Bai 2008] Bai, Y.; Trang, P.; Li, H.; Kim, K.; Zhou, T.; Liu, F. Effective inhibition in animals of viral pathogenesis by a ribozyme derived from RNase P catalytic RNA (2008), Proc. Natl. Acad. Sci. USA, 105, 10919-10924.
[Coughlin 2008] Coughlin, D.J.; Pleiss, J.A.; Walker, S.C.; Whitworth, G.B.; Engelke, D.R. Genome-wide search for yeast RNase P substrates reveals role in maturation of intron-encoded box C/D small nucleolar RNAs (2008), Proc. Natl. Acad. Sci. USA, 105, 12218-12223.
[Esakova 2008] Esakova, O.; Perederina, A.; Quan, C.; Schmitt, M.E.; Krasilnikov, A.S. Footprinting analysis demonstrates extensive similarity between eukaryotic RNase P and RNase MRP holoenzymes (2008), RNA, 14, 1558-1567.
[Ko 2008] Ko, J.H.; Izadjoo, M.; Altman, S. Inhibition of expression of virulence genes of Yersinia pestis in Escherichia coli by external guide sequences and RNase P (2008), RNA, 14, 1656-1662.
[Hsieh 2009a] Hsieh, J.; Walker, S.C.; Fierke, C.A.; Engelke, D.R. Pre-tRNA turnover catalyzed by the yeast nuclear RNase P holoenzyme is limited by product release (2009), RNA, 15, 224-234.
[Kazantsev 2009] Kazantsev, A.V.; Krivenko, A.A.; Pace, N.R. Mapping metal-binding sites in the catalytic domain of bacterial RNase P RNA (2009), RNA, 15, 266-276.
[Perederina 2010] Perederina, A.; Esakova, O.; Quan, C.; Khanova, E.; Krasilnikov, A.S. Crystallization and preliminary X-ray diffraction analysis of the P3 RNA domain of yeast ribonuclease MRP in a complex with RNase P/MRP protein components Pop6 and Pop7 (2010), Acta Crystallogr. Sect. F, 66, 76-80.
[Li 2010] Li, D.; Meyer, M.H.; Willkomm, D.K.; Keusgen, M.; Hartmann, R.K. Analysis of bacterial RNase P RNA and protein interaction by a magnetic biosensor technique (2010), Biochimie, 92, 772-778.